Pathway figure: Different modes of PPP action
Paper: Data mining of the transcriptome of Plasmodium falciparum: the pentose phosphate pathway and ancillary processes. Zbynek Bozdech, et al. Malar J. 2005;4:17-17. PMC1084361, F2

Caption: Different modes of PPP action. The PPP can function in different modes depending on the needs of the cell. Mode 1: Both ribose-5-phosphate and NADPH needed – predominating reactions are shown. – All the ribulose 5-phosphate is isomerized to ribose 5-phosphate, which is used for the synthesis of PRPP. Mode 2: More ribose-5-phosphate is needed than NADPH Ribose 5-phosphate is synthesized by the non-oxidative arm using fructose-6-phosphate and glyceraldehydes-3-phosphate supplied by glycolysis. Mode 3: The cell needs NADPH and ATP but not ribose-5-phosphate. Ribulose-5-phosphate is converted to fructose-6-phosphate and glyceraldehydes-3-phosphate which are channeled into glycolysis
